GRK2
Type: protein
Organism: Homo sapiens
Identifier: P25098
Protein name: G protein-coupled receptor kinase 2

Curated causal relations that act on it:
- MFGE8 (Lactadherin) increases the expression of GRK2 (indirect).
  Evidence (PMID 22634615; Mus musculus, lung): Our findings showed MFG-E8–mediated upregulation of GRK2, which can be correlated with reduction of surface CXCR2. The MFG-E8 effect is mediated by αvβ3 integrin to upregulate GRK2 expression and results in downregulation of surface CXCR2 levels in neutrophils, leading to decrease of neutrophil migration
- EGFR (Epidermal growth factor receptor) up-regulates the activity of GRK2 by phosphorylation at Tyr13 (AVLADVSyLMAMEKS).
  Evidence (PMID 23904266; Homo sapiens): Previous studies showed that EGFR activation results in association of GRK2 with the EGFR and subsequent phosphorylation of GRK2 at three tyrosine residues (Tyr 13, -86, and -92), resulting in activation of GRK2. We propose that GRK2 activation by EGFR leads to GRK2 phosphorylation of Mst2 at these sites, which, in turn, regulates the Mst2-Nek2A-PP1γ complex ( xref ).
- PDGFRB (Platelet-derived growth factor receptor beta) up-regulates the activity of GRK2 by phosphorylation.
  Evidence (PMID 15994317; Homo sapiens): The platelet-derived growth factor receptor-beta phosphorylates and activates G protein-coupled receptor kinase-2. We conclude that the activated PDGFRbeta itself phosphorylates GRK2 tyrosyl residues and thereby activates GRK2, which then serine phosphorylates and desensitizes the PDGFRbeta.
- PRKACA (cAMP-dependent protein kinase catalytic subunit alpha) up-regulates the activity of GRK2 by phosphorylation at Ser685 (VPLVQRGsANGL).
  Evidence (PMID 11278469; in vitro): PKA directly phosphorylates GRK2 on serine 685. This modification increases G subunit binding to GRK2 and thus enhances the ability of the kinase to translocate to the membrane and phosphorylate the receptor.
- PRKCA (Protein kinase C alpha type) up-regulates the activity of GRK2 by phosphorylation at Ser29 (ATPAARAsKKILLPE).
  Evidence (PMID 11042191; Homo sapiens, HEK-293 cell): Phosphorylation of GRK2 by protein kinase C abolishes its inhibition by calmodulin. In vitro, GRK2 was preferentially phosphorylated by PKC isoforms alpha, gamma, and delta. Two-dimensional peptide mapping of PKCalpha-phosphorylated GRK2 showed a single site of phosphorylation, which was identified as serine 29 by HPLC-MS. A S29A mutant of GRK2 was not phosphorylated by PKC in vitro and showed no phorbol ester-stimulated phosphorylation when transfected into human embryonic kidney (HEK)293 cells.
- PRKCD (Protein kinase C delta type) up-regulates the activity of GRK2 by phosphorylation at Ser29 (ATPAARAsKKILLPE).
  Evidence (PMID 11042191; Homo sapiens, HEK-293 cell): Phosphorylation of GRK2 by protein kinase C abolishes its inhibition by calmodulin. In vitro, GRK2 was preferentially phosphorylated by PKC isoforms alpha, gamma, and delta. Two-dimensional peptide mapping of PKCalpha-phosphorylated GRK2 showed a single site of phosphorylation, which was identified as serine 29 by HPLC-MS. A S29A mutant of GRK2 was not phosphorylated by PKC in vitro and showed no phorbol ester-stimulated phosphorylation when transfected into human embryonic kidney (HEK)293 cells.
- PRKCG (Protein kinase C gamma type) up-regulates GRK2 by phosphorylation at Ser29 (ATPAARAsKKILLPE).
  Evidence (PMID 11042191; Homo sapiens): Phosphorylation of grk2 by protein kinase c abolishes its inhibition by calmodulinin vitro, grk2 was preferentially phosphorylated by pkc isoforms alpha, gamma, and delta
- PRKCG (Protein kinase C gamma type) up-regulates the activity of GRK2 by phosphorylation at Ser29 (ATPAARAsKKILLPE).
  Evidence (PMID 11042191; Homo sapiens, HEK-293 cell): Phosphorylation of GRK2 by protein kinase C abolishes its inhibition by calmodulin. In vitro, GRK2 was preferentially phosphorylated by PKC isoforms alpha, gamma, and delta. Two-dimensional peptide mapping of PKCalpha-phosphorylated GRK2 showed a single site of phosphorylation, which was identified as serine 29 by HPLC-MS. A S29A mutant of GRK2 was not phosphorylated by PKC in vitro and showed no phorbol ester-stimulated phosphorylation when transfected into human embryonic kidney (HEK)293 cells.
- SRC (Proto-oncogene tyrosine-protein kinase Src) up-regulates the activity of GRK2 by phosphorylation at Tyr92 (FYEEIKKyEKLETEE), Tyr86 (ARPLVEFyEEIKKYE), Tyr13 (AVLADVSyLMAMEKS).
  Evidence (PMID 16725308): Here, we demonstrate that c-Src kinase activity increases the interaction between GRK2 and Galphaq. Tyrosine phosphorylation of GRK2 appears to be critically involved in the modulation of this interaction since the stimulatory effect of c-Src is not observed with a GRK2 mutant with impaired tyrosine phosphorylation (GRK2 Y13,86,92F), whereas a mutant that mimics GRK2 tyrosine phosphorylation in these residues displays an increased interaction with Galphaq.
- NCS1 (Neuronal calcium sensor 1) down-regulates the activity of GRK2 by binding.
  Evidence (PMID 12351722; Homo sapiens, HEK-293 cell, neuron): Here we show that the neuronal calcium sensor-1 (NCS-1) can mediate desensitization of D2 dopamine receptors. Analysis of D2 receptors expressed in human embryonic kidney 293 cells indicates that NCS-1 attenuates agonist-induced receptor internalization via a mechanism that involves a reduction in D2 receptor phosphorylation. Coimmunoprecipitation experiments from striatal neurons reveal that NCS-1 is found in association with both the D2 receptor and G-protein-coupled receptor kinase 2, a regulator of D2 receptor desensitization.
- CDK2 (Cyclin-dependent kinase 2) down-regulates GRK2 by phosphorylation at Ser670 (KMKNKPRsPVVELSK).
  Evidence (PMID 20080565; Homo sapiens): We report that grk2 protein levels are transiently down-regulated during the g2/m transition by a mechanism involving cdk2-mediated phosphorylation of grk2 at serine670, which triggers binding to the prolyl-isomerase pin1 and subsequent degradation.
- MAPK3 (Mitogen-activated protein kinase 3) down-regulates GRK2 by phosphorylation at Ser670 (KMKNKPRsPVVELSK).
  Evidence (PMID 10574913; Homo sapiens, HEK-293 cell): Erk1 phosphorylates grk2 at ser(670). Inhibition of erk activity in hek293 cells potentiates grk2 activity, whereas, conversely, erk activation inhibits grk2 activity.
- MDM2 (E3 ubiquitin-protein ligase Mdm2) destabilizes GRK2 by ubiquitination.
  Evidence (PMID 33806062; Homo sapiens): Our findings show that the signals enabling activity of the GRK2/MST2/Nek2A axis for separation also switches on Mdm2 degradation of GRK2 to ensure accurate centrosome dynamics and proper mitotic spindle functionality. Our results show now that EGF-induced phosphorylation of GRK2 on S670 is a key event in initiating centrosome separation and also a relevant clue for limiting centrosome separation, as this event simultaneously triggers the Mdm2-dependent ubiquitination and degradation of GRK2 ( xref ).